Ortholog: DNA import protein CedB
KEGG ortholog K25503
Symbol: cedB
